Epistasis network for WTCCC GWAS of bipolar disorder
Epistasis network centrality analysis yields pathway replication across two GWAS cohorts for bipolar disorder. A Pandey, et al. Transl Psychiatry. 2012 Aug;2(8):e154. PMC3432194, F2

Epistasis network for WTCCC GWAS of bipolar disorder. Network inferred following ECML feature selection and regression-based genetic association interaction network (reGAIN) for the WTCCC GWAS of bipolar disorder, annotated by top enriched pathways. An edge threshold (0.575) was chosen as described in Materials and methods; interactions below this threshold are hidden. The 146 nodes are colored based on membership of the genes in the pathways with evidence of enrichment replication ( and ): red diamond (membership in both Wnt signaling pathway and cadherin signaling pathway), green square (Wnt signaling pathway only) and magenta triangle (Neuroactive ligand-receptor interaction pathway). The weight of an edge is proportional to the gene–gene interaction strength. The 183 edges are colored based on connection of a gene node to a gene in the given pathway using the scheme above (red squiggle, green dashed, magenta solid). The size of a node is proportional to its degree (number of edges). Note, ANK3 in the middle is the most connected.

Candidate Homo sapiens genes, from OCR of the figure and alias matching: FAR2, FAT3, SLC10A2, NEIL3, RBM19, UCHL3, GRIK2, GNA14, CTNNA2, SMARCA2, SLC22A16, FBXW11, RREB1, PLLP, SYDE2, RRAGC, BHLHE40, SPTLC3, SLC24A1, EDIL3, SOSTDC1, DAB2, TMTC2, LIPN, IPMK, CSMD1, ABL1, ARAP2, GPR37, FHL2, TDG, CLCNKB, PSME4, SLC24A2, RIOK3, DPP6, DCDC1, NGRN, ELMO1, TMEM200A, PLAA, WWOX, MRPS23, ANK3, SORCS2, ST6GAL2, NAPG, TBCK, POTEA, WDR27, OGFRL1, CEP290, SLC24A3, SUDS3, POPDC1, RNF216, STAB2, SELL, SNX16, ADAM29, KMO, SORBS1, ARL15, CAV3, IFT140, LMO4, CMPK2, ADD1, ARPP21, PTPRD, SYNCRIP, ZIC1, HRH2, RNASE1, EPB41L3, CELF2, CSMD3, RAB9BP1, WDFY4, RIOK2
